MNXR151440: Nitrite:(acceptor) oxidoreductase

Reaction: nitrite + A = AH2 + nitrate
Not balanced or not checked.
EC numbers: 1.7.99.4 (Transferred entry: 1.7.1.1, 1.7.1.2, 1.7.1.3, 1.7.5.1, 1.7.7.2 and 1.9.6.1)

The same reaction in each source database:
- ModelSEED rxn05896 (Nitrite:(acceptor) oxidoreductase): Nitrite + A = Nitrate + AH2
